# Jingzhaotoxin V
KEGG compound C20102
Also called: JZTX-V

[Properties]
* Sequence: YCQKWMWTCD SKRACCEGLR CKLWCRKIIG
* Type: Peptide

[Classification]
* Natural toxins > Venoms > Spider venoms > Jingzhaotoxins

[Cross-references]
* PubChem: 135626562
